Thbs1 (MGI:MGI:98737)
Organism: Mus musculus
Type: Gene Ontology causal activity model

Annotated activities:
- Thbs1 has extracellular matrix binding [direct assay: PMID 18757743]
- Thbs1 has heparin binding [sequence orthology: PMID 8288588]
- Thbs1 acts causally upstream of or within negative regulation of angiogenesis [direct assay, mutant phenotype, sequence orthology: PMID 12498716, PMID 16150726]
- Thbs1 acts causally upstream of or within growth plate cartilage development [genetic interaction, mutant phenotype: PMID 18467703]
- Thbs1 acts causally upstream of or within negative regulation of endothelial cell proliferation [mutant phenotype, sequence orthology: PMID 16150726]
- Thbs1 acts causally upstream of or within blood vessel morphogenesis [genetic interaction: PMID 20026598]
- Thbs1 acts causally upstream of or within negative regulation of endothelial cell chemotaxis [sequence orthology: PMID 16150726]
- Thbs1 acts causally upstream of or within endocardial cushion development (results in development of endocardial cushion) [genetic interaction: PMID 20026598]
- Thbs1 acts causally upstream of or within cellular response to nitric oxide [mutant phenotype: PMID 16150726]
- Thbs1 acts causally upstream of or within positive regulation of cell-substrate adhesion [direct assay: PMID 18757743]
- Thbs1 acts causally upstream of or within negative regulation of nitric oxide-cGMP mediated signal transduction [sequence orthology: PMID 16150726]
- Thbs1 acts causally upstream of or within negative regulation of cell-matrix adhesion [sequence orthology: PMID 16150726]
- Thbs1 acts causally upstream of or within outflow tract morphogenesis [genetic interaction: PMID 20026598]
- Thbs1 acts causally upstream of or within inflammatory response [mutant phenotype: PMID 15963261]
Other statements:
- Thbs1 (located in extracellular region) [direct assay: PMID 12498716]